Relations of Homo sapiens MRNIP in Comparative Toxicogenomics Database, through Pathway Commons
Pathway Commons computed the links between genes from records about chemicals. Many just mean that two genes share a chemical or a treatment in the cited papers.

MRNIP has its state changed by CXCL8 [PMID 25435355, 28238931]; HSPA1A [PMID 25435355, 31730894].
MRNIP is affected by Resveratrol [PMID 23557933]; all-trans-retinoic acid [PMID 15894607, 23724009]; benzo[a]pyrene [PMID 25435355]; caffeine [PMID 35688186]; calcitriol [PMID 21592394]; cisplatin [PMID 27392435]; cobalt dichloride [PMID 19320972]; copper(II) sulfate [PMID 19549813]; cyclosporin A [PMID 25562108]; hydralazine [PMID 17183730]; hydrogen peroxide [PMID 20044591]; leflunomide [PMID 28988120]; menadione [PMID 20044591]; paracetamol [PMID 22230336, 26690555, 29067470, 33387578]; silicon dioxide [PMID 25351596]; testosterone [PMID 21592394]; trichostatin A [PMID 28542535]; tris(2-butoxyethyl) phosphate [PMID 29024780]; urethane [PMID 28818685]; valproic acid [PMID 17183730].